Characterised fungal biosynthetic genes: aurovertin A (FunBGCs)

Organism: Calcarisporium arbuscula NRRL 3705

Genes, in cluster order
- aurD (ALD83630.1; 383 aa, +): epoxide hydrolase AurD

References: PMID 26340065